Pathway figure: Dopamine metabolism and signaling in duckweed under cadmium stress and exogenous dopamine treatment
Paper: Cadmium stress triggers dopamine signaling in duckweed (Lemna turionifera 5511) revealed by a fluorescent biosensor. Bosen Hao, et al. Front Plant Sci. 2026 Jun 01;17(NA). PMC13265539, F5

Caption: Dopamine metabolism and signaling in duckweed under cadmium stress and exogenous dopamine treatment. (A) Metabolic pathway map under DA and DA+CdCl2. Key catalytic enzymes are labeled in red. The pathway outlines precursor supply (PPP and MEP pathways), aromatic amino acid biosynthesis, dopamine synthesis, and downstream branches. pentose phosphate pathway (PPP); Photosynthesis (photosynthetic pathway); erythrose-4-phosphate (E4P); 3-deoxy-D-arabino-heptulosonate-7-phosphate synthase (DAHPS); 3-deoxy-D-arabino-heptulosonate-7-phosphate (DAHP); 3-dehydroquinate synthase (DHQS); 3-dehydroquinate (DHQ); 3-dehydroshikimate (DHS); methylerythritol phosphate pathway (MEP); phosphoenolpyruvate (PEP); Prephenate (prephenic acid); chorismate (CHA); chorismate mutase (CM); 5-enolpyruvylshikimate-3-phosphate (EPSP); shikimate-3-phosphate (S3P); shikimate kinase (SK); shikimate (SKH); phenylpyruvate (PPA); aromatic amino acid transaminase (AST); L-phenylalanine (L-PHE); tyrosine decarboxylase (TYDC); 4-hydroxyphenylpyruvate (4-HPPA); tyrosine aminotransferase (TAT); L-tyrosine (L-Tyr); dopaquinone (DQ); melanin (Melanmin); polyphenol oxidase (PPO); L-3,4-dihydroxyphenylalanine (L-DoPA); tyramine (TA); dopamine (DA); L-norepinephrine (L-NA); L-adrenaline (L-adrenaline). This pathway covers precursor supply, aromatic amino acid biosynthesis, dopamine synthesis, and downstream metabolic branches. The color bar represents log2 fold change, with red indicating up-regulated expression and blue indicating down-regulated expression. (B) Signaling pathway map under DA and DA+CdCl2 treatment. The diagram illustrates signal transduction from plasma membrane receptors and channels through intracellular cascades (Ca²+ signaling, PLC-IP3, NO synthesis, MAPK) to nuclear regulation. ACA8, autoinhibited Ca²+-ATPase 8; CaM, calmodulin; CNGC2, cyclic nucleotide-gated channel 2; DAR, dopamine receptor; IP3R, inositol 1,4,5-trisphosphate receptor; NOS, nitric oxide synthase; PKC, protein kinase (C) The color bar represents log2 fold change, and color intensity indicates the magnitude of expression change
